adenosine 5'-phosphoramidate biosynthesis (MetaCyc pathway)

1 reaction in ModelSEED biochemistry, ordered through shared intermediates.

1. NH3 + APS => Sulfate + 2 H+ + Adenosine 5'-phosphoramidate
  Adenylyl-sulfate:ammonia adenylyltransferase, rxn01185; EC 2.7.7.51

Classes: Purine Nucleotide Biosynthesis; Nucleoside and Nucleotide Biosynthesis